bcl2a (ZFIN:ZDB-GENE-051012-1)
Organism: Danio rerio
Type: Gene Ontology causal activity model

Annotated activities:
- bcl2a acts causally upstream of or within negative regulation of endopeptidase activity [PMID 16888646]
- bcl2a acts causally upstream of or within regulation of apoptotic process [PMID 22562198]
- bcl2a acts causally upstream of or within not negative regulation of apoptotic process [PMID 16888646]
- bcl2a acts causally upstream of or within negative regulation of apoptotic process [PMID 16888646]
- bcl2a has protein heterodimerization activity; input bnip1a [PMID 23725763]
- bcl2a has protein heterodimerization activity; input bnip1b [PMID 23725763]